Clodronic Acid
Oryctolagus cuniculus, Comparative Toxicogenomics Database, MeSH D004002

Effects on cell and tissue processes:
- Clodronic Acid results in increased apoptotic process, in Osteoclasts (PMID 19405951)
